Curated chemical-gene interactions, Comparative Toxicogenomics Database
Organism: Homo sapiens

Effects on cell and tissue processes:
- [sodium arsenite affects hydrocarbon metabolic process] which results in decreased abundance of the compound, in Hep G2 Cells (PMID 38734222)

Compound: daunomycinone (MeSH C019318)
